# Globoside GlcNAc-GalGb4Cer (d18:0)

SwissLipids class SLM:000758214.
Synonyms: beta-D-Gal-(1->3)-[beta-D-GlcNAc-(1->6)]-beta-D-GalNAc-(1->3)-alpha-D-Gal-(1->4)-beta-D-Gal-(1->4)-beta-D-Glc-(1<->1')-N-acylsphinganine
Parent class: Globoside GlcNAc-GalGb4Cer
Formula: C59H104N3O33R
SMILES: [C@H]([C@@H](CCCCCCCCCCCCCCC)O)(NC(=O)*)CO[C@@H]1O[C@@H]([C@@H](O[C@@H]2O[C@@H]([C@H](O[C@@H]3[C@@H]([C@@H](O[C@H]4[C@@H]([C@H]([C@@H](O)[C@H](O4)CO[C@H]5[C@@H]([C@H]([C@H](O)[C@H](O5)CO)O)NC(C)=O)O[C@@H]6O[C@@H]([C@H](O)[C@@H]([C@H]6O)O)CO)NC(C)=O)[C@H]([C@H](O3)CO)O)O)[C@@H]([C@H]2O)O)CO)[C@@H]([C@H]1O)O)CO
ChEBI: CHEBI:140704
Lipid structures in the class: 85